Reaction: chlorous acid = H(+) + O2 + chloride
Mass and charge balanced.
Compounds:
- chlorous acid (MNXM1108023; chebi:29219), HClO2, charge 0, SMILES [H]O[Cl+][O-]
- H(+) (MNXM1; mnx:PROTON), H, charge 1, SMILES [H+]
- O2 (MNXM735438; chebi:15379), O2, charge 0, SMILES O=O
- chloride (MNXM735978; chebi:17996), Cl, charge -1, SMILES [Cl-]

The same reaction in each source database:
- KEGG: Cl- + Oxygen <=> Chlorous acid

Names: chloride:oxygen oxidoreductase; chlorite O2-lyase
EC numbers: 1.13.11.49 (chlorite O2-lyase)
Source identifiers: KEGG R05721
MetaNetX MNXR192188
